Organism: Mus musculus
Assembly: Heterooligomer

Components:
- App processed chain (Amyloid-beta precursor protein, UniProt P12023-PRO_0000000118)

Disease: Alzheimers disease [EFO:0000249]: a progressive, neurodegenerative disease characterized by loss of function and death of nerve cells in several areas of the brain leading to loss of cognitive function such as memory and language, starting in late middle age or in old age. Marked histologically by the degeneration of brain neurons especially in the cerebral cortex and by the presence of neurofibrillary tangles and plaques containing beta-amyloid.
Evidence: biological system reconstruction evidence based on homology evidence used in manual assertion (ECO:0005610)
References: PMID 23106396, PMID 26719327, PMID 26898943, PMID 18568035, PMID 28197076, PMID 21593310, PMID 22820466, PMID 19242475, PMID 18216187, PMID 15190117

Complex: Amyloid-beta protein 42 oligomeric complex
Complex Portal accession: CPX-1139
Also called: beta-amyloid protein 42 complex; beta-amyloid-42 complex; beta amyloid protein 42 complex; amyloid-beta-42 complex; amyloid beta protein 42 complex; amyloid-beta protein 42 heterooligomer; amyloid-beta-42 heterooligomer; amyloid beta protein 42 heterooligomer; beta-amyloid-42 heterooligomer; beta amyloid protein 42 heterooligomer; Abeta protein 42 complex; Type 1 amyloid-beta oligomer; ADDL complex; pre-fibrillar amyloid-beta oligomer; prefibrillar amyloid-beta oligomer; Type 2 amyloid-beta oligomer; fibrillar amyloid-beta oligomer; Annular protofibril complex; Amyloid-beta fibrils; beta-amyloid protein 42 heterooligomer

Protein complex involved in modulation of signaling and synaptic function in the brain, predominantly in the cerebral cortex and hippocampus. This oligomer of protein 42 only has positive neurogenetic effects by activating synaptic protein kinases. May have a role in depressing synaptic activity thus preventing excitotoxicity. Influences synaptic plasticity through various receptors, including NMDAR, mGluR and alpha7 nicotinic acetylcholine receptors (CPX-234). Mediates dendritic spine loss leading to decreased synapse density, inhibition of long-term potentiation (LTP), enhancement of long-term depression (LTD), excessive calcium influx, mitochondrial impairment, endoplasmic reticulum stress and activation of apoptotic processes. May bind plasma membrane lipids affecting their stability and leading to cytotoxicity. May affect metal ion homeostasis by chelating synaptic copper, zinc or iron ions. Mostly found in the extracellular space with a small proportion occurring as membrane-bound species. Dimers (CPX-1105) and oligomers of soluble amyloid-beta peptides are the main pathogenic species linked to Alzheimer's disease. Cellular prion protein (PrPC/PRNP, P04925) binds amyloid-beta oligomers mediating their synaptic dysfunction. Insoluble fibrils and plaques form during the latter stages of the disease. Chaperones, such as alphaB-crystallins or clusterin (Q06890), bind to misfolded oligomeric species and form long-lived complexes, thereby preventing both their further growth into fibrils and their dissociation into synaptotoxic dimers. Amyloid-beta peptide may act as transcription factor for its own precursor protein APP and its cleavage enzyme BACE1 (P56818) initiating a positive feedback mechanism that ultimately leads to amyloidogenesis and Alzheimer's disease.

Properties: Many forms of amyloid-beta oligomers exist in a dynamic equilibrium: from low-n amyloid-beta oligomer complexes such as dimers and trimers to high-n amyloid-beta oligomer complexes, such as pre-fibrilar and fibrilar oligomers to inactive fibrils. Pre-fibrilar oligomers form random coils and beta-turns and fibrils and oligomeric fibrils form anti-parallel beta-sheets. The oligomers are inherently thermodynamically more stable than the dimers.

Gene Ontology: regulation of MAPK cascade (GO:0043408); metal ion binding (GO:0046872); amyloid-beta complex (GO:0106003); extracellular space (GO:0005615); plasma membrane (GO:0005886); negative regulation of dendritic spine maintenance (GO:1902951); positive regulation of long term synaptic depression (GO:1900454); negative regulation of long-term synaptic potentiation (GO:1900272); positive regulation of neuron differentiation (GO:0045666)